Pathway figure: Potentiation of imatinib by cilostazol in sensitive and resistant gastrointestinal stromal tumor cell lines involves YAP inhibition
Paper: Potentiation of imatinib by cilostazol in sensitive and resistant gastrointestinal stromal tumor cell lines involves YAP inhibition. Pierre Vandenberghe, et al. Oncotarget. 2019 Mar 5;10(19):1798-1811. PMC6442998, F6
Candidate Homo sapiens genes, from OCR of the figure and alias matching: SFPQ, PDE3A, LIX1, KIT

Caption: A) Regulation of expression of differentiation genes in GIST882 and GIST48 cells. Thick arrows indicate high gene expression of LIX1, SFPQ and PDE3A in GIST882 cells compared to GIST48 cells. High LIX1 expression downregulated expression of αSMA in GIST882, while low LIX1 expression led to higher αSMA expression in GIST48 cells. B) Model for dual survival pathways and addiction to YAP in GIST882 and GIST48 cells. C: cilostazol; D: DNMDP; I: imatinib; V: verteporfin. Plain black arrows: Effect of the different drugs on their targets (flat head = inhibition; arrow head= induction). Thick arrows indicate stronger effect of the drug. Dashed arrow indicates hypothetic effect of the drug. Blue arrows: KIT inhibition by imatinib led to downregulation of major pathways such as MAPK/ERK or PKB controlling expression of viability factors. Thick arrow indicates a stronger KIT oncogenic drive. Red arrows: verteporfin, a direct inhibitor of YAP/TEAD interaction shuts down YAP transcriptional program, causing severe cytotoxicity in both in GIST882 and GIST48 cells. In GIST882 cells, activation of oncogenic KIT downstream pathways is modest (i.e. sensitive to imatinib). Cilostazol leads to nuclear exclusion of YAP and reduces of cell viability, alone or in synergism with imatinib. In GIST48 cells, lower PDE3A expression and stronger activation of KIT downstream pathways (i.e. resistance to imatinib) overcomes the effect of cilostazol on YAP-driven viability. Cilostazol however sensitizes GIST48 cells to the modest inhibition of oncogenic KIT downstream pathways by imatinib. Our data suggest that oncogenic KIT downstream pathways and YAP pathway act in parallel to drive cell survival. In case of simultaneous inhibition of the two pathways, their relative strength shifts the balance between survival and cell death.
